The glutamate dehydrogenase (GDH) pathway and the Krebs cycle function
The Glutamate Dehydrogenase Pathway and Its Roles in Cell and Tissue Biology in Health and Disease. Andreas Plaitakis, et al. Biology (Basel). 2017 Mar;6(1):11. PMC5372004, Figure 1

The glutamate dehydrogenase (GDH) pathway and the Krebs cycle function. As shown here, oxidative deamination of glutamate by hGDH1 and hGDH2 generates α-ketoglutarate, ammonia and NADH or NADPH. While α-ketoglutarate is metabolized by the Krebs cycle, NADPH can be used for biosynthetic reactions. GTP generated at the step of succinyl-CoA to succinate potently inhibits hGDH1 thus preventing glutamate from fueling this cycle under an adequate energy charge. On the other hand, hGDH2 has dissociated its function from GTP control and as such it permits glutamate flux under conditions inhibitory to hGDH1. Both enzymes are activated by ADP and L-leucine, which can act synergistically. Oxidative metabolism of α-ketoglutarate via the Krebs cycle generates citrate that can support the biosynthesis of lipids required for nerve tissue development and/or glioma cell growth. Also, it can generate lactate to be provided by astrocytes to neurons or by Sertoli cells to spermatids. Fumarate, generated by this pathway, is shown to stimulate glutathione peroxidase 1 activity, thus contributing to homeostasis against oxidative stress This Figure is modified from [].
